# 3-dehydroshikimate dehydratase
KEGG ortholog K15652
Symbol: asbF
EC: 4.2.1.118

## Reactions catalysed
3-Dehydroshikimate <=> 3,4-Dihydroxybenzoate + H2O (R01627)

## Pathways
Biosynthesis of various siderophores (map00975)
Metabolic pathways (map01100)
Biosynthesis of secondary metabolites (map01110)

## Modules
Petrobactin biosynthesis, spermidine => petrobactin (M01060)

## Functional classification
Enzymes > 4. Lyases > 4.2  Carbon-oxygen lyases > 4.2.1  Hydro-lyases > 4.2.1.118  3-dehydroshikimate dehydratase

## Cross-references
GO: 0046565

## References
Pfleger BF et al. Structural and functional analysis of AsbF: origin of the stealth 3,4-dihydroxybenzoic acid subunit for petrobactin biosynthesis. Proc Natl Acad Sci U S A 105:17133-8 (2008) PMID:18955706
